Candidate Homo sapiens genes, from OCR of the figure and alias matching: ACER2, ASAH2, EGF, ASAH1

Caption: Sphingolipid metabolic pathway diagram2
Paper: Regulation of sphingolipid metabolism in the immune microenvironment of gastric cancer: current insights and future directions. Yunqi Hua, et al. Front Oncol. 2025;15(NA). PMC12350363, F2
Pathway figure: Sphingolipid metabolism in the immune microenvironment of gastric cancer: current insights and future directions
